Reaction catalysed:
- uridine(55) in tRNA = pseudouridine(55) in tRNA
Rhea reactions: uridine(55) in tRNA = pseudouridine(55) in tRNA (RHEA:42532)

- Methanosphaera stadtmanae (strain ATCC 43021 / DSM 3091 / JCM 11832 / MCB-3): pus10 (Q2NE45)
- Methanothermobacter marburgensis (strain ATCC BAA-927 / DSM 2133 / JCM 14651 / NBRC 100331 / OCM 82 / Marburg) (Methanobacterium thermoautotrophicum): pus10 (D9PYH9)
- Methanothermobacter thermautotrophicus (strain ATCC 29096 / DSM 1053 / JCM 10044 / NBRC 100330 / Delta H) (Methanobacterium thermoautotrophicum): truB (O26140)
- Methanothrix thermoacetophila (strain DSM 6194 / JCM 14653 / NBRC 101360 / PT) (Methanosaeta thermophila): pus10 (A0B7V3)
- Methylobacillus flagellatus (strain ATCC 51484 / DSM 6875 / VKM B-1610 / KT): truB (Q1GXD4)
- Methylococcus capsulatus (strain ATCC 33009 / NCIMB 11132 / Bath): truB (Q609C2)
- Microcystis aeruginosa (strain NIES-843 / IAM M-2473): truB (B0JJJ5)
- Moorella thermoacetica (strain ATCC 39073 / JCM 9320): truB (Q2RJM2)
- Mus musculus (Mouse): Pus10 (Q9D3U0), Trub1 (Q8C0D0), Trub2 (Q91WG3)
- Mycobacterium avium (strain 104): truB (A0QIX1)
- Mycobacterium bovis (strain ATCC BAA-935 / AF2122/97): truB (P62189)
- Mycobacterium bovis (strain BCG / Pasteur 1173P2): truB (A1KMD6)
- Mycobacterium leprae (strain TN): truB (Q9Z5I4)
- Mycobacterium sp. (strain JLS): truB (A3PY88)
- Mycobacterium sp. (strain KMS): truB (A1UET1)
- Mycobacterium sp. (strain MCS): truB (Q1BA81)
- Mycobacterium tuberculosis (strain ATCC 25177 / H37Ra): truB (A5U6E6)
- Mycobacterium tuberculosis (strain ATCC 25618 / H37Rv): truB (P9WHP7)
- Mycobacterium tuberculosis (strain CDC 1551 / Oshkosh): truB (P9WHP6)
- Mycobacterium ulcerans (strain Agy99): truB (A0PQD9)
- Mycobacteroides abscessus (strain ATCC 19977 / DSM 44196 / CCUG 20993 / CIP 104536 / JCM 13569 / NCTC 13031 / TMC 1543 / L948) (Mycobacterium abscessus): truB (B1MD72)
- Mycolicibacterium paratuberculosis (strain ATCC BAA-968 / K-10) (Mycobacterium paratuberculosis): truB (Q73VW3)
- Mycoplasma capricolum subsp. capricolum (strain California kid / ATCC 27343 / NCTC 10154): truB (Q2SSF2)
- Mycoplasma mobile (strain ATCC 43663 / 163K / NCTC 11711) (Mesomycoplasma mobile): truB (Q6KHH8)
- Mycoplasma mycoides subsp. mycoides SC (strain CCUG 32753 / NCTC 10114 / PG1): truB (Q6MTR0)
- Mycoplasmoides gallisepticum (strain R(low / passage 15 / clone 2)) (Mycoplasma gallisepticum): truB (P59879)
- Mycoplasmopsis pulmonis (strain UAB CTIP) (Mycoplasma pulmonis): truB (Q98Q19)
- Nanoarchaeum equitans (strain Kin4-M): truB (P60346)
- Neisseria gonorrhoeae (strain ATCC 700825 / FA 1090): truB (Q5F8W8)
- Neisseria gonorrhoeae (strain NCCP11945): truB (B4RMB1)
- Neisseria meningitidis serogroup A / serotype 4A (strain DSM 15465 / Z2491): truB (Q9JTX5)
- Neisseria meningitidis serogroup B (strain ATCC BAA-335 / MC58): truB (Q9JYY1)
- Nitratidesulfovibrio vulgaris (strain ATCC 29579 / DSM 644 / CCUG 34227 / NCIMB 8303 / VKM B-1760 / Hildenborough) (Desulfovibrio vulgaris): truB (Q72ER4)
- Nitratidesulfovibrio vulgaris (strain DSM 19637 / Miyazaki F) (Desulfovibrio vulgaris): truB (B8DN09)
- Nitratiruptor sp. (strain SB155-2): truB (A6Q522)
- Nitrobacter winogradskyi (strain ATCC 25391 / DSM 10237 / CIP 104748 / NCIMB 11846 / Nb-255): truB (Q3SWP7)
- Nitrosococcus oceani (strain ATCC 19707 / BCRC 17464 / JCM 30415 / NCIMB 11848 / C-107): truB (Q3J9B8)
- Nitrosomonas europaea (strain ATCC 19718 / CIP 103999 / KCTC 2705 / NBRC 14298): truB (Q820P2)
- Nitrosopumilus maritimus (strain SCM1): pus10 (A9A215)
- Nitrosospira multiformis (strain ATCC 25196 / NCIMB 11849 / C 71): truB (Q2Y7W4)
- Nocardia farcinica (strain IFM 10152): truB (Q5YSE0)
- Nostoc sp. (strain PCC 7120 / SAG 25.82 / UTEX 2576): truB (Q8YWR1)
- Novosphingobium aromaticivorans (strain ATCC 700278 / DSM 12444 / CCUG 56034 / CIP 105152 / NBRC 16084 / F199): truB (Q2G5F3)
- Oceanobacillus iheyensis (strain DSM 14371 / CIP 107618 / JCM 11309 / KCTC 3954 / HTE831): truB (Q8CXG9)
- Oenococcus oeni (strain ATCC BAA-331 / PSU-1): truB (Q04ED7)
- Oleidesulfovibrio alaskensis (strain ATCC BAA-1058 / DSM 17464 / G20) (Desulfovibrio alaskensis): truB (Q30WI7)
- Onion yellows phytoplasma (strain OY-M): truB (Q6YQY6)
- Opitutus terrae (strain DSM 11246 / JCM 15787 / PB90-1): truB (B1ZX46)
- Paenarthrobacter aurescens (strain TC1): truB (A1R520)
- Parabacteroides distasonis (strain ATCC 8503 / DSM 20701 / CIP 104284 / JCM 5825 / NCTC 11152): truB (A6LEL7)
- Paracoccus denitrificans (strain Pd 1222): truB (A1B5U1)
- Parasynechococcus marenigrum (strain WH8102): truB (P59884)
- Pasteurella multocida (strain Pm70): truB (Q9CMQ7)
- Pectobacterium atrosepticum (strain SCRI 1043 / ATCC BAA-672) (Erwinia carotovora subsp. atroseptica): truB (Q6D9A3)
- Pediococcus pentosaceus (strain ATCC 25745 / CCUG 21536 / LMG 10740 / 183-1w): truB (Q03FS1)
- Pelotomaculum thermopropionicum (strain DSM 13744 / JCM 10971 / SI): truB (A5D2S3)
- Phocaeicola vulgatus (strain ATCC 8482 / DSM 1447 / JCM 5826 / CCUG 4940 / NBRC 14291 / NCTC 11154) (Bacteroides vulgatus): truB (A6KZJ9)
- Photobacterium profundum (strain SS9): truB (Q6LUJ0)
- Photorhabdus laumondii subsp. laumondii (strain DSM 15139 / CIP 105565 / TT01) (Photorhabdus luminescens subsp. laumondii): truB (Q7MAY1)
- Picrophilus torridus (strain ATCC 700027 / DSM 9790 / JCM 10055 / NBRC 100828 / KAW 2/3): pus10 (Q6L227), truB (Q6L1A0)
- Prochlorococcus marinus (strain AS9601): truB (A2BSS0)
- Prochlorococcus marinus (strain MIT 9215): truB (A8G6F8)
- Prochlorococcus marinus (strain MIT 9301): truB (A3PEI1)
- Prochlorococcus marinus (strain MIT 9312): truB (Q319E0)
- Prochlorococcus marinus (strain MIT 9313): truB (P59881)
- Prochlorococcus marinus (strain MIT 9515): truB (A2BY54)
- Prochlorococcus marinus (strain NATL1A): truB (A2C4C0)
- Prochlorococcus marinus (strain NATL2A): truB (Q46JB9)
- Prochlorococcus marinus (strain SARG / CCMP1375 / SS120): truB (P59880)
- Prochlorococcus marinus subsp. pastoris (strain CCMP1986 / NIES-2087 / MED4): truB (P59882)
- Protochlamydia amoebophila (strain UWE25): truB (Q6MD66)
- Pseudoalteromonas atlantica (strain T6c / ATCC BAA-1087): truB (Q15V70)
- Pseudoalteromonas translucida (strain TAC 125): truB (Q3IJ75)
- Pseudomonas aeruginosa (strain ATCC 15692 / DSM 22644 / CIP 104116 / JCM 14847 / LMG 12228 / 1C / PRS 101 / PAO1): truB (P72154)
- Pseudomonas aeruginosa (strain UCBPP-PA14): truB (Q02FT0)
- Pseudomonas entomophila (strain DSM 28517 / CCUG 61470 / CECT 7985 / L48): truB (Q1IF41)
- Pseudomonas fluorescens (strain ATCC BAA-477 / NRRL B-23932 / Pf-5): truB (Q4KIF4)
- Pseudomonas fluorescens (strain Pf0-1): truB (Q3KI82)
- Pseudomonas paraeruginosa (strain DSM 24068 / PA7) (Pseudomonas aeruginosa (strain PA7)): truB (A6VCJ9)
- Pseudomonas putida (strain ATCC 700007 / DSM 6899 / JCM 31910 / BCRC 17059 / LMG 24140 / F1): truB (A5W985)
- Pseudomonas putida (strain GB-1): truB (B0KHX6)
- Pseudomonas savastanoi pv. phaseolicola (strain 1448A / Race 6) (Pseudomonas syringae pv. phaseolicola (strain 1448A / Race 6)): truB (Q48E79)
- Pseudomonas syringae pv. syringae (strain B728a): truB (Q4ZNR4)
- Psychrobacter arcticus (strain DSM 17307 / VKM B-2377 / 273-4): truB (Q4FVL3)
- Psychrobacter cryohalolentis (strain ATCC BAA-1226 / DSM 17306 / VKM B-2378 / K5): truB (Q1QEP3)
- Psychromonas ingrahamii (strain DSM 17664 / CCUG 51855 / 37): truB (A1ST47)
- Pyrobaculum aerophilum (strain ATCC 51768 / DSM 7523 / JCM 9630 / CIP 104966 / NBRC 100827 / IM2): truB (Q8ZYB3)
- Pyrobaculum arsenaticum (strain DSM 13514 / JCM 11321 / PZ6): pus10 (A4WLQ5), truB (A4WH37)
- Pyrobaculum calidifontis (strain DSM 21063 / JCM 11548 / VA1): truB (A3MS77)
- Pyrobaculum islandicum (strain DSM 4184 / JCM 9189 / GEO3): truB (A1RTL7)
- Pyrobaculum neutrophilum (strain DSM 2338 / JCM 9278 / NBRC 100436 / V24Sta) (Thermoproteus neutrophilus): truB (B1YA64)
- Pyrococcus abyssi (strain GE5 / Orsay): truB (Q9V1A5)
- Pyrococcus furiosus (strain ATCC 43587 / DSM 3638 / JCM 8422 / Vc1): pus10 (Q8U1R6), truB (Q7LWY0)
- Pyrococcus horikoshii (strain ATCC 700860 / DSM 12428 / JCM 9974 / NBRC 100139 / OT-3): truB (O59357)
- Ralstonia nicotianae (strain ATCC BAA-1114 / GMI1000) (Ralstonia solanacearum): truB (Q8XZV4)
- Ralstonia pickettii (strain 12J): truB (B2UAA5)
- Rattus norvegicus (Rat): Trub1 (Q5M934), Trub2 (Q5XFW2)
- Rhizobium etli (strain ATCC 51251 / DSM 11541 / JCM 21823 / NBRC 15573 / CFN 42): truB (Q2KDZ7)
- Rhizobium johnstonii (strain DSM 114642 / LMG 32736 / 3841) (Rhizobium leguminosarum bv. viciae): truB (Q1MN41)
- Rhizobium meliloti (strain 1021) (Ensifer meliloti) (Sinorhizobium meliloti): truB (Q92SW2)
- Rhodococcus jostii (strain RHA1): truB (Q0S212)
- Rhodopirellula baltica (strain DSM 10527 / NCIMB 13988 / SH1): truB (P59883)
- Rhodopseudomonas palustris (strain ATCC BAA-98 / CGA009): truB (P60345)
- Rhodospirillum rubrum (strain ATCC 11170 / ATH 1.1.1 / DSM 467 / LMG 4362 / NCIMB 8255 / S1): truB (Q2RMR8)
- Rickettsia africae (strain ESF-5): truB (C3PNK4)
- Rickettsia akari (strain Hartford): truB (A8GNM0)
- Rickettsia bellii (strain OSU 85-389): truB (A8GWV0)
- Rickettsia bellii (strain RML369-C): truB (Q1RIG2)
- Rickettsia canadensis (strain McKiel): truB (A8EYU0)
- Rickettsia conorii (strain ATCC VR-613 / Malish 7): truB (Q92HV5)
- Rickettsia felis (strain ATCC VR-1525 / URRWXCal2) (Rickettsia azadi): truB (Q4ULJ9)
- Rickettsia peacockii (strain Rustic): truB (C4K0F2)
- Rickettsia prowazekii (strain Madrid E): truB (Q9ZD46)
- Rickettsia rickettsii (strain Iowa): truB (B0BXR2)
- Rickettsia rickettsii (strain Sheila Smith): truB (A8GS98)
- Rickettsia typhi (strain ATCC VR-144 / Wilmington): truB (Q68WN3)
- Roseobacter denitrificans (strain ATCC 33942 / OCh 114) (Erythrobacter sp. (strain OCh 114)) (Roseobacter denitrificans): truB (Q16CE8)
- Ruegeria pomeroyi (strain ATCC 700808 / DSM 15171 / DSS-3) (Silicibacter pomeroyi): truB (Q5LLT4)
- Ruegeria sp. (strain TM1040) (Silicibacter sp.): truB (Q1GKJ9)
- Saccharolobus solfataricus (strain ATCC 35092 / DSM 1617 / JCM 11322 / P2) (Sulfolobus solfataricus): truB (Q980C3)
- Saccharomyces cerevisiae (strain ATCC 204508 / S288c) (Baker's yeast): PUS4 (P48567)
- Saccharophagus degradans (strain 2-40 / ATCC 43961 / DSM 17024): truB (Q21H63)
- Salmonella arizonae (strain ATCC BAA-731 / CDC346-86 / RSK2980): truB (A9MP38)
- Salmonella choleraesuis (strain SC-B67): truB (Q57JI1)
- Salmonella paratyphi A (strain ATCC 9150 / SARB42): truB (Q5PLB2)
- Salmonella paratyphi B (strain ATCC BAA-1250 / SPB7): truB (A9N730)
- Salmonella typhi: truB (Q8Z3H9)
- Salmonella typhimurium (strain LT2 / SGSC1412 / ATCC 700720): truB (Q8ZLT2)
- Schizosaccharomyces pombe (strain 972 / ATCC 24843) (Fission yeast): SPBC11C11.10 (O59721)
- Serratia proteamaculans (strain 568): truB (A8G909)
- Shewanella amazonensis (strain ATCC BAA-1098 / SB2B): truB (A1S464)
- Shewanella baltica (strain OS155 / ATCC BAA-1091): truB (A3D7K4)
- Shewanella baltica (strain OS185): truB (A6WRG6)
- Shewanella baltica (strain OS195): truB (A9KZW9)
- Shewanella baltica (strain OS223): truB (B8E6N4)
- Shewanella denitrificans (strain OS217 / ATCC BAA-1090 / DSM 15013): truB (Q12QH9)
- Shewanella frigidimarina (strain NCIMB 400): truB (Q086H0)
- Shewanella halifaxensis (strain HAW-EB4): truB (B0TQA0)
- Shewanella loihica (strain ATCC BAA-1088 / PV-4): truB (A3QGU3)
- Shewanella pealeana (strain ATCC 700345 / ANG-SQ1): truB (A8H738)
- Shewanella piezotolerans (strain WP3 / JCM 13877): truB (B8CKH5)
- Shewanella putrefaciens (strain CN-32 / ATCC BAA-453): truB (A4Y9B8)
- Shewanella sp. (strain ANA-3): truB (A0KTZ8)
- Shewanella sp. (strain MR-4): truB (Q0HLF9)
- Shewanella sp. (strain MR-7): truB (Q0HXR3)
- Shewanella sp. (strain W3-18-1): truB (A1RGX7)
- Shewanella woodyi (strain ATCC 51908 / MS32): truB (B1KRQ8)
- Shigella boydii serotype 4 (strain Sb227): truB (Q31W45)
- Shigella dysenteriae serotype 1 (strain Sd197): truB (Q32BG7)
- Shigella flexneri: truB (Q83MJ8)
- Shigella flexneri serotype 5b (strain 8401): truB (Q0T0B5)
- Shigella sonnei (strain Ss046): truB (Q3YX75)
- Shouchella clausii (strain KSM-K16) (Alkalihalobacillus clausii): truB (Q5WFU5)
- Sinorhizobium medicae (strain WSM419) (Ensifer medicae): truB (A6UF31)
- Sodalis glossinidius (strain morsitans): truB (Q2NW21)
- Solibacter usitatus (strain Ellin6076): truB (Q01SZ5)
- Staphylococcus aureus (strain COL): truB (Q5HGG0)
- Staphylococcus aureus (strain JH1): truB (A6U190)
- Staphylococcus aureus (strain JH9): truB (A5ISF5)
- Staphylococcus aureus (strain MRSA252): truB (Q6GHG4)
- Staphylococcus aureus (strain MSSA476): truB (Q6G9U2)
- Staphylococcus aureus (strain MW2): truB (Q8NWZ0)
- Staphylococcus aureus (strain Mu3 / ATCC 700698): truB (A7X1Q5)
- Staphylococcus aureus (strain Mu50 / ATCC 700699): truB (P65854)
- Staphylococcus aureus (strain N315): truB (P65855)
- Staphylococcus aureus (strain NCTC 8325 / PS 47): truB (Q2G2Q3)
- Staphylococcus aureus (strain Newman): truB (A6QGH0)
- Staphylococcus aureus (strain USA300 / TCH1516): truB (A8Z3V1)
- Staphylococcus aureus (strain USA300): truB (Q2FHG7)
- Staphylococcus aureus (strain bovine RF122 / ET3-1): truB (Q2YXP5)
- Staphylococcus epidermidis (strain ATCC 12228 / FDA PCI 1200): truB (Q8CMM6)
- Staphylococcus epidermidis (strain ATCC 35984 / DSM 28319 / BCRC 17069 / CCUG 31568 / BM 3577 / RP62A): truB (Q5HPS0)
- Staphylococcus haemolyticus (strain JCSC1435): truB (Q4L5X4)
- Staphylococcus saprophyticus subsp. saprophyticus (strain ATCC 15305 / DSM 20229 / NCIMB 8711 / NCTC 7292 / S-41): truB (Q49X59)
- Streptococcus agalactiae serotype III (strain NEM316): truB (P65856)
- Streptococcus agalactiae serotype Ia (strain ATCC 27591 / A909 / CDC SS700): truB (Q3K189)
- Streptococcus agalactiae serotype V (strain ATCC BAA-611 / 2603 V/R): truB (P65857)
- Streptococcus gordonii (strain Challis / ATCC 35105 / BCRC 15272 / CH1 / DL1 / V288): truB (A8AX28)
- Streptococcus mutans serotype c (strain ATCC 700610 / UA159): truB (Q8DU15)
- Streptococcus pneumoniae (strain ATCC BAA-255 / R6): truB (Q8CWR2)
- Streptococcus pneumoniae serotype 2 (strain D39 / NCTC 7466): truB (Q04KA7)
- Streptococcus pneumoniae serotype 4 (strain ATCC BAA-334 / TIGR4): truB (Q97QJ3)
- Streptococcus pyogenes serotype M1: truB (P65858)
- Streptococcus pyogenes serotype M12 (strain MGAS2096): truB (Q1JBI5)
- Streptococcus pyogenes serotype M12 (strain MGAS9429): truB (Q1JLG7)
- Streptococcus pyogenes serotype M18 (strain MGAS8232): truB (P65859)
- Streptococcus pyogenes serotype M2 (strain MGAS10270): truB (Q1JGK3)
- Streptococcus pyogenes serotype M28 (strain MGAS6180): truB (Q48TB3)
- Streptococcus pyogenes serotype M3 (strain ATCC BAA-595 / MGAS315): truB (P0DD48)
- Streptococcus pyogenes serotype M3 (strain SSI-1): truB (P0DD49)
- Streptococcus pyogenes serotype M4 (strain MGAS10750): truB (Q1J6C1)
- Streptococcus pyogenes serotype M5 (strain Manfredo): truB (A2RE90)
- Streptococcus pyogenes serotype M6 (strain ATCC BAA-946 / MGAS10394): truB (Q5XBX7)
- Streptococcus sanguinis (strain SK36): truB (A3CMF2)
- Streptococcus thermophilus (strain ATCC BAA-250 / LMG 18311): truB (Q5M4G2)
- Streptococcus thermophilus (strain CNRZ 1066): truB (Q5LZV2)
- Streptomyces avermitilis (strain ATCC 31267 / DSM 46492 / JCM 5070 / NBRC 14893 / NCIMB 12804 / NRRL 8165 / MA-4680): truB (Q82K56)
- Streptomyces coelicolor (strain ATCC BAA-471 / A3(2) / M145): truB (Q9Z528)
- Streptomyces griseus subsp. griseus (strain JCM 4626 / CBS 651.72 / NBRC 13350 / KCC S-0626 / ISP 5235): truB (B1VYN2)
- Stutzerimonas stutzeri (strain A1501) (Pseudomonas stutzeri): truB (A4VPN8)
- Sulfurimonas denitrificans (strain ATCC 33889 / DSM 1251) (Thiomicrospira denitrificans (strain ATCC 33889 / DSM 1251)): truB (Q30TG2)
- Sulfurisphaera tokodaii (strain DSM 16993 / JCM 10545 / NBRC 100140 / 7) (Sulfolobus tokodaii): truB (Q975L5)
- Sulfurovum sp. (strain NBC37-1): truB (A6Q784)
- Symbiobacterium thermophilum (strain DSM 24528 / JCM 14929 / IAM 14863 / T): truB (Q67P83)
- Synechococcus elongatus (strain ATCC 33912 / PCC 7942 / FACHB-805) (Anacystis nidulans R2): truB (Q8KIY0)
- Synechococcus sp. (strain ATCC 27144 / PCC 6301 / SAUG 1402/1) (Anacystis nidulans): truB (Q5N5A0)
- Synechococcus sp. (strain CC9311): truB (Q0I7Z1)
- Synechococcus sp. (strain WH7803): truB (A5GN82)
- Synechocystis sp. (strain ATCC 27184 / PCC 6803 / Kazusa): truB (P74696)
- Syntrophobacter fumaroxidans (strain DSM 10017 / MPOB): truB (A0LHM2)
- Syntrophomonas wolfei subsp. wolfei (strain DSM 2245B / Goettingen): truB (Q0AYI5)
- Syntrophotalea carbinolica (strain DSM 2380 / NBRC 103641 / GraBd1) (Pelobacter carbinolicus): truB (Q3A4A3)
- Syntrophus aciditrophicus (strain SB): truB (Q2LWU1)
- Thermobifida fusca (strain YX): truB (Q47RU8)
- Thermococcus gammatolerans (strain DSM 15229 / JCM 11827 / EJ3): truB (C5A255)
- Thermococcus kodakarensis (strain ATCC BAA-918 / JCM 12380 / KOD1) (Pyrococcus kodakaraensis (strain KOD1)): truB (Q5JJE8)
- Thermococcus onnurineus (strain NA1): truB (B6YSP4)
- Thermofilum pendens (strain DSM 2475 / Hrk 5): pus10 (A1RX33)
- Thermoplasma acidophilum (strain ATCC 25905 / DSM 1728 / JCM 9062 / NBRC 15155 / AMRC-C165): pus10 (Q9HIN9), truB (Q9HIT4)
- Thermoplasma volcanium (strain ATCC 51530 / DSM 4299 / JCM 9571 / NBRC 15438 / GSS1): truB (Q97BU9)
- Thermosipho melanesiensis (strain DSM 12029 / CIP 104789 / BI429): truB (A6LLV6)
- Thermosphaera aggregans (strain DSM 11486 / M11TL): pus10 (D5TZL3)
- Thermosynechococcus vestitus (strain NIES-2133 / IAM M-273 / BP-1): truB (Q8CWM3)
- Thermotoga maritima (strain ATCC 43589 / DSM 3109 / JCM 10099 / NBRC 100826 / MSB8): truB (Q9WZW0)
- Thermotoga petrophila (strain ATCC BAA-488 / DSM 13995 / JCM 10881 / RKU-1): truB (A5IIS7)
- Thermus thermophilus (strain ATCC 27634 / DSM 579 / HB8): truB (Q5SLS6)
- Thermus thermophilus (strain ATCC BAA-163 / DSM 7039 / HB27): truB (Q72GS9)
- Thiobacillus denitrificans (strain ATCC 25259 / T1): truB (Q3SKX3)
- Tolumonas auensis (strain DSM 9187 / NBRC 110442 / TA 4): truB (C4L8X2)
- Treponema denticola (strain ATCC 35405 / DSM 14222 / CIP 103919 / JCM 8153 / KCTC 15104): truB (Q73NP8)
- Treponema pallidum (strain DSM 117211 / Nichols): truB (O83859)
- Treponema pallidum subsp. pallidum (strain SS14): truB (B2S4C6)
- Trichodesmium erythraeum (strain IMS101): truB (Q112N2)
- Trichormus variabilis (strain ATCC 29413 / PCC 7937) (Anabaena variabilis): truB (Q3M356)
- Tropheryma whipplei (strain TW08/27) (Whipple's bacillus): truB (Q820Z5)
- Tropheryma whipplei (strain Twist) (Whipple's bacillus): truB (Q820Y5)
- Ureaplasma parvum serovar 3 (strain ATCC 27815 / 27 / NCTC 11736): truB (B1AIZ3)
- Ureaplasma parvum serovar 3 (strain ATCC 700970): truB (Q9PQD7)
- Ureaplasma urealyticum serovar 10 (strain ATCC 33699 / Western): truB (B5ZBG4)
- Verminephrobacter eiseniae (strain EF01-2): truB (A1WLI1)
- Vibrio atlanticus (strain LGP32) (Vibrio splendidus (strain Mel32)): truB (B7VJH5)
- Vibrio campbellii (strain ATCC BAA-1116): truB (A7MZI3)
- Vibrio cholerae serotype O1 (strain ATCC 39315 / El Tor Inaba N16961): truB (Q9KU78)
- Vibrio cholerae serotype O1 (strain ATCC 39541 / Classical Ogawa 395 / O395): truB (A5F928)
- Vibrio cholerae serotype O1 (strain M66-2): truB (C3LSQ0)
- Vibrio parahaemolyticus serotype O3:K6 (strain RIMD 2210633): truB (Q87M04)
- Vibrio vulnificus (strain CMCP6): truB (Q8DBV8)
- Vibrio vulnificus (strain YJ016): truB (Q7MI11)
- Vulcanisaeta distributa (strain DSM 14429 / JCM 11212 / NBRC 100878 / IC-017): pus10 (E1QUT8)
- Wigglesworthia glossinidia brevipalpis: truB (Q8D2X8)
- Wolbachia pipientis subsp. Culex pipiens (strain wPip): truB (B3CM19)
- Wolinella succinogenes (strain ATCC 29543 / DSM 1740 / CCUG 13145 / JCM 31913 / LMG 7466 / NCTC 11488 / FDC 602W) (Vibrio succinogenes): truB (Q7M9J1)
- Xanthomonas campestris pv. campestris (strain 8004): truB (Q4UWA0)
- Xanthomonas campestris pv. campestris (strain ATCC 33913 / DSM 3586 / NCPPB 528 / LMG 568 / P 25): truB (Q8P7U9)
- Xanthomonas campestris pv. campestris (strain B100): truB (B0RRB6)
- Xanthomonas citri pv. citri (strain 306): truB (Q8PJ57)
- Xanthomonas euvesicatoria pv. vesicatoria (strain 85-10) (Xanthomonas campestris pv. vesicatoria): truB (Q3BRP7)
- Xanthomonas oryzae pv. oryzae (strain KACC10331 / KXO85): truB (Q5GXV1)
- Xanthomonas oryzae pv. oryzae (strain MAFF 311018): truB (Q2P0X3)
- Xenopus laevis (African clawed frog): pus10 (Q6ING2)
- Xenopus tropicalis (Western clawed frog) (Silurana tropicalis): Trub2 (Q5XGG2)
- Xylella fastidiosa (strain 9a5c): truB (Q9PGR1)
- Xylella fastidiosa (strain Temecula1 / ATCC 700964): truB (Q87EV2)
- Yersinia enterocolitica: truB (O34273)
- Yersinia enterocolitica serotype O:8 / biotype 1B (strain NCTC 13174 / 8081): truB (A1JIX1)
- Yersinia pestis: truB (Q8ZBC4)
- Yersinia pestis (strain Pestoides F): truB (A4TRI1)
- Yersinia pestis bv. Antiqua (strain Antiqua): truB (Q1CC09)
- Yersinia pestis bv. Antiqua (strain Nepal516): truB (Q1CEL5)
- Yersinia pseudotuberculosis serotype I (strain IP32953): truB (Q66F58)
- Yersinia pseudotuberculosis serotype O:1b (strain IP 31758): truB (A7FMS0)
- Zymomonas mobilis subsp. mobilis (strain ATCC 31821 / ZM4 / CP4): truB (Q5NQ30)

This is EC 5.4.99.25, tRNA pseudouridine(55) synthase.
Other names: Psi(55) synthase; Psi(55) tRNA pseudouridine synthase; tRNA pseudouridine 55 synthase; tRNA Psi(55) synthase
Class: Isomerases (EC 5.-.-.-) > Intramolecular transferases (EC 5.4.-.-) > Transferring other groups (EC 5.4.99.-)
Comments:
- Pseudourine synthase TruB from Escherichia coli specifically modifies uridine(55) in tRNA molecules.
- The bifunctional archaeal enzyme also catalyzes the pseudouridylation of uridine(54).
- It is not known whether the enzyme from Escherichia coli can also act on position 54 in vitro, since this position is occupied in E.coli tRNAs by thymine. (part 2 of 2)
